Possible Mus musculus genes, matched automatically to the figure's text: Il1, Ang2, Nrp1

Caption: Compared to normal tissue, alternative splicing of the FGFR gene can switch expression of FGFR from the IIIb isoform to the ligand promiscuous IIIc isoforms. Furthermore, release of FGF from the tumor and stroma may initiate tumor angiogenesis. FGF-BP mediated reduction of the affinity of FGF-2 to heparin can induce its release from the ECM.
Paper: Beyond VEGF: Inhibition of the Fibroblast Growth Factor Pathway and Anti-Angiogenesis. Christopher Lieu, et al. Clin Cancer Res. ;17(19):6130-6139. PMC5562355, Figure 1
Pathway figure: Beyond VEGF: Inhibition of the Fibroblast Growth Factor Pathway and Anti-Angiogenesis
